maleylacetoacetate isomerase
Rhea reaction RHEA:14817

Enzyme classification: EC 5.2.1.2, maleylacetoacetate isomerase
Equation: 4-maleylacetoacetate = 4-fumarylacetoacetate
Participants:
- 4-maleylacetoacetate: CHEBI:17105; formula C8H6O6, charge -2; SMILES O=C([O-])/C=C\C(=O)CC(=O)CC(=O)[O-]
- 4-fumarylacetoacetate [4-fumarylacetoacetate(2−)]: CHEBI:18034; formula C8H6O6, charge -2; SMILES O=C([O-])/C=C/C(=O)CC(=O)CC(=O)[O-]
Reaction SMILES (left to right): O=C([O-])/C=C\C(=O)CC(=O)CC(=O)[O-]>>O=C([O-])/C=C/C(=O)CC(=O)CC(=O)[O-]
Status: approved, chemically balanced.
Gene Ontology function: GO:0016034 maleylacetoacetate isomerase activity
Cross-references: MetaCyc MALEYLACETOACETATE-ISOMERASE-RXN; Reactome R-HSA-71173.7; KEGG R03181

Enzymes curated in Swiss-Prot (12 proteins, 11 organisms):
- Aspergillus nidulans (strain FGSC A4 / ATCC 38163 / CBS 112.46 / NRRL 194 / M139) (Emericella nidulans): maiA, Maleylacetoacetate isomerase (O43123; experimental; PMID:9417084)
- Drosophila melanogaster (Fruit fly): GstZ2, Probable maleylacetoacetate isomerase 2 (Q9VHD2; experimental; PMID:22082028); GstZ1, Probable maleylacetoacetate isomerase 1 (Q9VHD3; experimental; PMID:22082028)
- Homo sapiens (Human): GSTZ1, Maleylacetoacetate isomerase (O43708; experimental; PMID:10739172)
- Rattus norvegicus (Rat): Gstz1, Maleylacetoacetate isomerase (P57113; experimental; PMID:9531472)
- Aspergillus fumigatus (strain ATCC MYA-4609 / CBS 101355 / FGSC A1100 / Af293) (Neosartorya fumigata): maiA, Maleylacetoacetate isomerase maiA (Q4WHT7; physiological direction left-to-right; curator inference; PMID:19028908)
- Caenorhabditis elegans: gst-42, Probable maleylacetoacetate isomerase (Q18938)
- Dictyostelium discoideum (Social amoeba): mai, Maleylacetoacetate isomerase (Q54YN2)
- Mus musculus (Mouse): Gstz1, Maleylacetoacetate isomerase (Q9WVL0)
- Pseudomonas aeruginosa (strain ATCC 15692 / DSM 22644 / CIP 104116 / JCM 14847 / LMG 12228 / 1C / PRS 101 / PAO1): maiA, Maleylacetoacetate isomerase (P57109)
- Rhizobium meliloti (strain 1021) (Ensifer meliloti) (Sinorhizobium meliloti): maiA, Maleylacetoacetate isomerase (Q9X4F7)
- Vibrio cholerae serotype O1 (strain ATCC 39315 / El Tor Inaba N16961): maiA, Probable maleylacetoacetate isomerase (Q9KSB2)

Literature: PMID:10739172, PMID:11327815, PMID:22082028, PMID:9531472
